N1c-N2b:*-O3a:C1a+C1a+C1b-C1a+C1a+C1b
KEGG reaction class RC02233 (atom-type changes at the reaction centre, the different atoms and the matched atoms)

Substrate-product pairs
Tamoxifen / Tamoxifen N-oxide
Citalopram / Citalopram N-oxide

Reactions
Tamoxifen + Oxygen + NADPH + H+ <=> Tamoxifen N-oxide + NADP+ + H2O (R08266)
Citalopram <=> Citalopram N-oxide (R08344)

Pathways
Drug metabolism - cytochrome P450 (rn00982)

Orthologs
dimethylaniline monooxygenase (N-oxide forming) / hypotaurine monooxygenase [EC:1.14.13.8 1.8.1.-] (K00485)
cytochrome P450 family 2 subfamily D6 [EC:1.14.14.1] (K17712)
